MNXR203087: reaction in the MetaNetX namespace

Reaction: CDP (MNXM1102191) + GTP (MNXM1103553) = GDP (MNXM1103285) + CTP (MNXM1103718)
Mass and charge balanced.
Compounds:
- CDP (MNXM1102191; chebi:58069), C9H12N3O11P2, charge -3, SMILES NC1=NC(=O)N([C@@H]2O[C@H](COP(=O)([O-])OP(=O)([O-])[O-])[C@@H](O)[C@H]2O)C=C1
- GTP (MNXM1103553; chebi:37565), C10H12N5O14P3, charge -4, SMILES NC1=NC2=C(N=CN2[C@@H]2O[C@H](COP(=O)([O-])OP(=O)([O-])OP(=O)([O-])[O-])[C@@H](O)[C@H]2O)C(=O)N1
- GDP (MNXM1103285; chebi:58189), C10H12N5O11P2, charge -3, SMILES NC1=NC2=C(N=CN2[C@@H]2O[C@H](COP(=O)([O-])OP(=O)([O-])[O-])[C@@H](O)[C@H]2O)C(=O)N1
- CTP (MNXM1103718; chebi:37563), C9H12N3O14P3, charge -4, SMILES NC1=NC(=O)N([C@@H]2O[C@H](COP(=O)([O-])OP(=O)([O-])OP(=O)([O-])[O-])[C@@H](O)[C@H]2O)C=C1

The same reaction in each source database:
- Rhea 79859: CDP + GTP = CTP + GDP
